A drug

[Properties]
  Formula: C3H5O3. NH4
  Exact mass: 107.0582
  Mol weight: 107.11

[Efficacy]
  Antipruritic (topical)

[Diseases]
  Ichthyosis vulgaris

Name of this drug: Ammonium lactate (USAN)
KEGG drug D02920
Also called: Lactic acid ammonium salt (INN); Lac-Hydrin (TN)

[Products]
  AMMONIUM LACTATE (A-S Medication Solutions), AMMONIUM LACTATE (Bryant Ranch Prepack), AMMONIUM LACTATE (Bryant Ranch Prepack), AMMONIUM LACTATE (Bryant Ranch Prepack), AMMONIUM LACTATE (Bryant Ranch Prepack), AMMONIUM LACTATE (Bryant Ranch Prepack), AMMONIUM LACTATE (Bryant Ranch Prepack), AMMONIUM LACTATE (Padagis Israel Pharmaceuticals), AMMONIUM LACTATE (Padagis Israel Pharmaceuticals), AMMONIUM LACTATE (REMEDYREPACK), AMMONIUM LACTATE (Sun Pharmaceutical Industries), AMMONIUM LACTATE (Sun Pharmaceutical Industries)

[Classification]
  USP drug classification > Dermatological Agents > Dermatitis and Pruitus Agents > Dermatitis and Pruitus Agents, Other > Ammonium Lactate

[Comment]
  Product: D02920<US>

[Cross-references]
  CAS: 515-98-0
  PubChem: 17397077
  LigandBox: D02920
  NIKKAJI: J5.211F
